pterostilbene biosynthesis

Organisms with evidence: Vitis vinifera
Source: PlantCyc 17.0

Reaction steps:
1. S-adenosyl-L-methionine + trans-resveratrol => 3-methoxy-4',5-dihydroxy-trans-stilbene + S-adenosyl-L-homocysteine + H+ (RXN-11895)
   enzyme: resveratrol O-methyltransferase [Vitis vinifera], encoded by ROMT; evidence: PMID 18799660. Note: A cDNA clone was isolated from Vitis and recombinantly expressed in E.coli. The expressed protein was biochemically characterized, additionally it was co-expressed along with grapevine stilbene synthase in Tobacco using the agroinfiltration method. This gene encoded an enzyme that catalyzes the formation of pterostilbene from resveratrol, both in vitro as well as in planta.
2. S-adenosyl-L-methionine + 3-methoxy-4',5-dihydroxy-trans-stilbene => pterostilbene + S-adenosyl-L-homocysteine + H+ (RXN-11896)
   enzyme: resveratrol O-methyltransferase [Vitis vinifera], encoded by ROMT; evidence: PMID 18799660. Note: A cDNA clone was isolated from Vitis and recombinantly expressed in E.coli. The expressed protein was biochemically characterized, additionally it was co-expressed along with grapevine stilbene synthase in Tobacco using the agroinfiltration method. This gene encoded an enzyme that catalyzes the formation of pterostilbene from resveratrol, both in vitro as well as in planta.

Genes (1): ROMT

Identifier: PWY-6665
Pathway class: Stilbene Biosynthesis
Linked pathways: trans-resveratrol -> resveratrol biosynthesis
Expected taxonomic range: Viridiplantae
References: PMID 18799660, 21116625, 21056131, 20807001

Summary:
The compound pterostilbene is a stilbene produced by a number of plants as a defense response compound. Its localization varies in different plant species, it is commonly found in leaves and fruits such as Vitis vinifera and blueberries, in the heartwood of sandalwood trees, and in barks of Guibourtia tessmanii [PMID 12150803]. pterostilbene has been subjected to a number of pharmacological studies because of their known medicinal properties in folk medicine. Its chemical structure is very similar to resveratrol, but because of its double methylated nature it carries higher bioavailability [PMID 21116625], and thus has a higher transport rate into cells. Based on animal studies, pterostilbene has been shown to be effective as an antineoplastic [PMID 21056131] antiinflammatory as well as anti-oxidant agent and all these properties are reviewed in this monograph [PMID 20807001]. In this pathway, the methyltransferase enzymes responsible for the formation of pterostilbene from the precursor resveratrol via resveratrol monomethyl ether has been cloned [PMID 18799660].
